Candidate Homo sapiens genes, from OCR of the figure and alias matching: CLTB, SLC24A2, PTK2B, CLTA, CLTC, TFAP2A

Caption: Schematic illustration for the signaling pathways regulating endocytosis of NCKX2 in the somatodendritic compartment. Under resting conditions, the unphosphorylated or dephosphorylated tyrosine motif of NCKX2 interacts with AP-2 and thereby NCKX2 undergoes endocytosis. When elevation of cytosolic [Ca2+] activates PYK2-SFK signaling pathway, activated SFK phosphorylates Tyr-365 of NCKX2, which in turn prevents interaction of AP-2 with NCKX2. Without interaction with AP2M1, NCKX2 avoids endocytosis resulting in higher surface expression of NCKX2 and enhanced Ca2+ clearance. These processes may contribute to local Ca2+ homeostasis. Inset, the subunit structure of AP-2.
Paper: Endocytosis of somatodendritic NCKX2 is regulated by Src family kinase-dependent tyrosine phosphorylation. Kyu-Hee Lee, et al. Front Cell Neurosci. 2013;7:14. PMC3576620, Figure 6
Pathway figure: Schematic illustration for the signaling pathways regulating endocytosis of NCKX2 in the somatodendritic compartment
